Pathway: L-rhamnose metabolism
Organism: Lactiplantibacillus plantarum (strain ATCC BAA-793 / NCIMB 8826 / WCFS1) (Lactobacillus plantarum)

Class: Carbohydrate metabolism

Member: L-rhamnose mutarotase, gene rhaM (lp_3594), UniProt Q88S50, EC 5.1.3.32
  alpha-L-rhamnose = beta-L-rhamnose [RHEA:25584]
  Location: Cytoplasm
  Function: Involved in the anomeric conversion of L-rhamnose.
  Evidence for the pathway: by sequence model
